PTPRS: pathway-derived functional interactions
Reactome functional interaction network. Organism: Homo sapiens.

- PTPRS is acted on by [expression control] HDAC2.
- PTPRS is functionally linked, without direction, to [same complex, shared input] AGRN, LRFN4, LRRC4B, NTRK3, PPFIA1, PPFIA2, PPFIA3, PPFIA4, PPFIBP1, PPFIBP2.